2-(4'-maleimidylanilino)naphthalene-6-sulfonic acid
organism not stated, Comparative Toxicogenomics Database, MeSH C021310

Interactions in context:
- 2-(4'-maleimidylanilino)naphthalene-6-sulfonic acid binds to and results in decreased activity of ABCC1 protein (PMID 15623154)
